Organism: Dechloromonas aromatica RCB
Source: RegPrecise 3
Regulator type: Transcription factor
Regulation mode: repressor
Size: 16 genes in 1 operons
Method: comparative genomics reconstruction; positions are relative to the first gene's start codon

Regulated operons:
Operon paaI-liuA-cah-ivdA-Daro_0097-ivdC-Daro_0095-Daro_0094-Daro_0093-liuB-Daro_0091-liuC-liuD-Daro_0088-fabG-liuE
  Sites: GTTGACGTTAACGTAAAC at -51 (score 6.5); GTTAACGTAAACGTAAAT at -45 (score 5.4)
  paaI (Daro_0101): Phenylacetic acid degradation-related protein
  liuA (Daro_0100): Isovaleryl-CoA dehydrogenase (EC 1.3.99.10)
  cah (Daro_0099): Carbonic anhydrase (EC 4.2.1.1)
  ivdA (Daro_0098): Acetyl-CoA C-acyltransferase (EC 2.3.1.16)
  Daro_0097: Permease of the drug/metabolite transporter (DMT) superfamily
  ivdC (Daro_0096): Isovaleryl-CoA dehydrogenase (EC 1.3.99.10); Acyl-CoA dehydrogenase, short-chain specific (EC 1.3.99.2)
  Daro_0095: Protein of unknown function DUF88
  Daro_0094: 2-hydroxychromene-2-carboxylate isomerase
  Daro_0093: Lysine decarboxylase family
  liuB (Daro_0092): Methylcrotonyl-CoA carboxylase carboxyl transferase subunit (EC 6.4.1.4)
  Daro_0091: Transcriptional regulator
  liuC (Daro_0090): Methylglutaconyl-CoA hydratase (EC 4.2.1.18)
  liuD (Daro_0089): Methylcrotonyl-CoA carboxylase biotin-containing subunit (EC 6.4.1.4)
  Daro_0088: 5-enolpyruvylshikimate-3-phosphate synthase
  fabG (Daro_0087): 3-oxoacyl-[acyl-carrier protein] reductase (EC 1.1.1.100)
  liuE (Daro_0086): Hydroxymethylglutaryl-CoA lyase (EC 4.1.3.4)

Regulon: LiuR regulon
Biological process: Branched-chain amino acid degradation
Regulator family: MerR
Regulator locus tag: Daro_0102
Regulog: LiuR - Various betaproteobacteria
